Reaction catalysed:
- (S)-malate = fumarate + H2O
Rhea reactions: (S)-malate = fumarate + H2O (RHEA:12460)
Cofactors recorded on its proteins: [4Fe-4S] cluster (8)
Pathways recorded on its proteins:
- Carbohydrate metabolism; tricarboxylic acid cycle; (S)-malate from fumarate (106)

Swiss-Prot proteins (118 in 101 organisms):
- Agrobacterium fabrum (strain C58 / ATCC 33970) (Agrobacterium tumefaciens (strain C58)): fumC (Q8UEY7)
- Arabidopsis thaliana (Mouse-ear cress): FUM1 (P93033), FUM2 (Q9FI53)
- Bacillus anthracis: fumC (Q81SA0)
- Bacillus cereus (strain ATCC 14579 / DSM 31 / CCUG 7414 / JCM 2152 / NBRC 15305 / NCIMB 9373 / NCTC 2599 / NRRL B-3711): fumC (Q81F85)
- Bacillus subtilis (strain 168): fumC (P07343)
- Blochmanniella floridana: fumC (Q7VR50)
- Bordetella bronchiseptica (strain ATCC BAA-588 / NCTC 13252 / RB50) (Alcaligenes bronchisepticus): fumC (Q7WG65)
- Bordetella parapertussis (strain 12822 / ATCC BAA-587 / NCTC 13253): fumC (Q7W4N9)
- Bordetella pertussis (strain Tohama I / ATCC BAA-589 / NCTC 13251): fumC (Q7W0A2)
- Bradyrhizobium diazoefficiens (strain JCM 10833 / BCRC 13528 / IAM 13628 / NBRC 14792 / USDA 110): fumC1 (Q89XM2), fumC2 (P28894)
- Brucella melitensis biotype 1 (strain ATCC 23456 / CCUG 17765 / NCTC 10094 / 16M): fumC (Q8YB50)
- Brucella suis biovar 1 (strain 1330): fumC (Q8FX90)
- Caenorhabditis elegans: fum-1 (O17214)
- Campylobacter jejuni subsp. jejuni serotype O:2 (strain ATCC 700819 / NCTC 11168): fumC (O69294)
- Caulobacter vibrioides (strain ATCC 19089 / CIP 103742 / CB 15) (Caulobacter crescentus): fumC (Q9A6I5)
- Chlamydia caviae (strain ATCC VR-813 / DSM 19441 / 03DC25 / GPIC) (Chlamydophila caviae): fumC (Q822D5)
- Chlamydia muridarum (strain MoPn / Nigg): fumC (Q9PL64)
- Chlamydia pneumoniae (Chlamydophila pneumoniae): fumC (Q9Z6P6)
- Chlamydia trachomatis serovar D (strain ATCC VR-885 / DSM 19411 / UW-3/Cx): fumC (O84863)
- Chromobacterium violaceum (strain ATCC 12472 / DSM 30191 / JCM 1249 / CCUG 213 / NBRC 12614 / NCIMB 9131 / NCTC 9757 / MK): fumC (Q7NZ02)
- Corynebacterium efficiens (strain DSM 44549 / YS-314 / AJ 12310 / JCM 11189 / NBRC 100395): fumC (Q8FQP8)
- Corynebacterium glutamicum (strain ATCC 13032 / DSM 20300 / JCM 1318 / BCRC 11384 / CCUG 27702 / LMG 3730 / NBRC 12168 / NCIMB 10025 / NRRL B-2784 / 534): fumC (Q8NRN8)
- Coxiella burnetii (strain RSA 493 / Nine Mile phase I): fumC (Q83CL8)
- Danio rerio (Zebrafish) (Brachydanio rerio): fh (Q7SX99)
- Deinococcus radiodurans (strain ATCC 13939 / DSM 20539 / JCM 16871 / CCUG 27074 / LMG 4051 / NBRC 15346 / NCIMB 9279 / VKM B-1422 / R1): fumC (Q9RR70)
- Dictyostelium discoideum (Social amoeba): fumH (Q54VA2)
- Escherichia coli (strain K12): fumA (P0AC33), fumB (P14407), fumC (P05042), fumD (P0ACX5), fumE (P11663)
- Escherichia coli O157:H7: fumA (Q8X4P8), fumC (Q8X769), fumD (P0ACX7)
- Escherichia coli O6:H1 (strain CFT073 / ATCC 700928 / UPEC): fumA (P0AC34), fumC (Q8FHA7), fumD (P0ACX6)
- Geobacillus stearothermophilus (Bacillus stearothermophilus): fumA (Q04718)
- Haemophilus ducreyi (strain 35000HP / ATCC 700724): fumC (Q7VKC9)
- Haemophilus influenzae (strain ATCC 51907 / DSM 11121 / KW20 / Rd): fumC (P71384)
- Halalkalibacterium halodurans (strain ATCC BAA-125 / DSM 18197 / FERM 7344 / JCM 9153 / C-125) (Bacillus halodurans): fumC (Q9KCX4)
- Halobacterium salinarum (strain ATCC 700922 / JCM 11081 / NRC-1) (Halobacterium halobium): fumC (Q9HQ29)
- Helicobacter pylori (strain ATCC 700392 / 26695) (Campylobacter pylori): fumC (O25883)
- Helicobacter pylori (strain J99 / ATCC 700824) (Campylobacter pylori J99): fumC (Q9ZJQ9)
- Homo sapiens (Human): FH (P07954)
- Leishmania major: FH1 (Q4QAU9), FH2 (E9AE57)
- Leptospira interrogans serogroup Icterohaemorrhagiae serovar Lai (strain 56601): fumC (Q8F9L0)
- Leptospira interrogans serogroup Icterohaemorrhagiae serovar copenhageni (strain Fiocruz L1-130): fumC (Q72VY3)
- Listeria innocua serovar 6a (strain ATCC BAA-680 / CLIP 11262): fumC (Q929E8)
- Listeria monocytogenes serotype 4b (strain F2365): fumC (Q71XE0)
- Listeria monocytogenes serovar 1/2a (strain ATCC BAA-679 / EGD-e): fumC (Q8Y551)
- Macaca fascicularis (Crab-eating macaque) (Cynomolgus monkey): FH (Q60HF9)
- Mesorhizobium japonicum (strain LMG 29417 / CECT 9101 / MAFF 303099) (Mesorhizobium loti (strain MAFF 303099)): fumC (Q983U5)
- Methanosarcina acetivorans (strain ATCC 35395 / DSM 2834 / JCM 12185 / C2A): fumC (Q8TS07)
- Methylorubrum extorquens (strain ATCC 14718 / DSM 1338 / JCM 2805 / NCIMB 9133 / AM1) (Methylobacterium extorquens): fumC (Q8KTE1)
- Mus musculus (Mouse): Fh (P97807)
- Mycobacterium bovis (strain ATCC BAA-935 / AF2122/97): fumC (Q7U0N6)
- Mycobacterium tuberculosis (strain ATCC 25618 / H37Rv): fumC (P9WN93)
- Mycobacterium tuberculosis (strain CDC 1551 / Oshkosh): fumC (P9WN92)
- Myxococcus xanthus (strain DK1622): fumC (P95331)
- Neisseria meningitidis serogroup A / serotype 4A (strain DSM 15465 / Z2491): fumC (Q9JTR0)
- Nitrosomonas europaea (strain ATCC 19718 / CIP 103999 / KCTC 2705 / NBRC 14298): fumC (Q82SM5)
- Oceanobacillus iheyensis (strain DSM 14371 / CIP 107618 / JCM 11309 / KCTC 3954 / HTE831): fumC (Q8CUH5)
- Parasynechococcus marenigrum (strain WH8102): fumC (Q7U8I1)
- Pasteurella multocida (strain Pm70): fumC (Q9CMK1)
- Photorhabdus laumondii subsp. laumondii (strain DSM 15139 / CIP 105565 / TT01) (Photorhabdus luminescens subsp. laumondii): fumC (Q7N4H8)
- Prochlorococcus marinus (strain MIT 9313): fumC (Q7V5R2)
- Prochlorococcus marinus (strain SARG / CCMP1375 / SS120): fumC (Q7VA47)
- Prochlorococcus marinus subsp. pastoris (strain CCMP1986 / NIES-2087 / MED4): fumC (Q7V024)
- Pseudomonas aeruginosa (strain ATCC 15692 / DSM 22644 / CIP 104116 / JCM 14847 / LMG 12228 / 1C / PRS 101 / PAO1): fumC1 (Q9I587), fumC2 (Q51404)
- Pseudomonas putida (strain ATCC 47054 / DSM 6125 / CFBP 8728 / NCIMB 11950 / KT2440): fumC (Q88M20)
- Pseudomonas syringae pv. tomato (strain ATCC BAA-871 / DC3000): fumC (Q885V0)
- Ralstonia nicotianae (strain ATCC BAA-1114 / GMI1000) (Ralstonia solanacearum): fumC (Q8XQE8)
- Rattus norvegicus (Rat): Fh (P14408)
- Rhizobium meliloti (strain 1021) (Ensifer meliloti) (Sinorhizobium meliloti): fumC (Q92PB6)
- Rhizopus oryzae (Mucormycosis agent) (Rhizopus arrhizus var. delemar): FUMR (P55250)
- Rickettsia bellii (strain RML369-C): fumC (Q1RHL6)
- Rickettsia conorii (strain ATCC VR-613 / Malish 7): fumC (Q92GW0)
- Rickettsia felis (strain ATCC VR-1525 / URRWXCal2) (Rickettsia azadi): fumC (Q4UMT4)
- Rickettsia prowazekii (strain Madrid E): fumC (Q9ZCQ4)
- Rickettsia typhi (strain ATCC VR-144 / Wilmington): fumC (Q68W74)
- Saccharolobus solfataricus (strain ATCC 35092 / DSM 1617 / JCM 11322 / P2) (Sulfolobus solfataricus): fumC (P39461)
- Saccharomyces cerevisiae (strain ATCC 204508 / S288c) (Baker's yeast): FUM1 (P08417)
- Salmonella typhi: fumC (Q8Z6R6), fumD (P0A1T5)
- Salmonella typhimurium (strain LT2 / SGSC1412 / ATCC 700720): fumA (P40720), fumC (Q8ZPL7), fumD (P0A1T4)
- Schistosoma mansoni (Blood fluke): Smp_158240 (A0A3Q0KQY7)
- Schizosaccharomyces pombe (strain 972 / ATCC 24843) (Fission yeast): fum1 (O94552)
- Shigella flexneri: fumC (Q83ML8), fumD (P0ACX8), fumE (Q83Q96)
- Staphylococcus aureus (strain COL): fumC (Q5HES4)
- Staphylococcus aureus (strain MRSA252): fumC (Q6GFK5)
- Staphylococcus aureus (strain MSSA476): fumC (Q6G884)
- Staphylococcus aureus (strain MW2): fumC (Q8NVV1)
- Staphylococcus aureus (strain Mu50 / ATCC 700699): fumC (P64172)
- Staphylococcus aureus (strain N315): fumC (P64173)
- Staphylococcus epidermidis (strain ATCC 12228 / FDA PCI 1200): fumC (Q8CNR1)
- Staphylococcus epidermidis (strain ATCC 35984 / DSM 28319 / BCRC 17069 / CCUG 31568 / BM 3577 / RP62A): fumC (Q5HN85)
- Staphylococcus haemolyticus (strain JCSC1435): fumC (Q4L7F5)
- Staphylococcus saprophyticus subsp. saprophyticus (strain ATCC 15305 / DSM 20229 / NCIMB 8711 / NCTC 7292 / S-41): fumC (Q49YP8)
- Streptomyces avermitilis (strain ATCC 31267 / DSM 46492 / JCM 5070 / NBRC 14893 / NCIMB 12804 / NRRL 8165 / MA-4680): fumC (Q82ID7)
- Streptomyces coelicolor (strain ATCC BAA-471 / A3(2) / M145): fumC (Q9FBN6)
- Sus scrofa (Pig): FH (P10173)
- Synechocystis sp. (strain ATCC 27184 / PCC 6803 / Kazusa): fumC (Q55674)
- Thermosynechococcus vestitus (strain NIES-2133 / IAM M-273 / BP-1): fumC (Q8DIP7)
- Thermus aquaticus: fumC (Q60022)
- Thermus thermophilus (strain ATCC BAA-163 / DSM 7039 / HB27): fumC (O66271)
- Wigglesworthia glossinidia brevipalpis: fumC (Q8D2L3)
- Xylella fastidiosa (strain 9a5c): fumC (Q9PD25)
- Xylella fastidiosa (strain Temecula1 / ATCC 700964): fumC (Q87DC2)
- Yersinia pestis: fumC (Q8ZEB6)

This is EC 4.2.1.2, fumarate hydratase.
Other names: fumarase
Class: Lyases (EC 4.-.-.-) > Carbon-oxygen lyases (EC 4.2.-.-) > Hydro-lyases (EC 4.2.1.-)
